# PhnR regulon

Organism: Salmonella typhimurium LT2
Source: RegPrecise 3
Regulator type: Transcription factor
Regulation mode: repressor
Size: 7 genes in 3 operons
Method: comparative genomics reconstruction; positions are relative to the first gene's start codon

Regulated operons:
- phnS-phnT-phnU-phnV. Site: AACCTGGTATAGGCCAGAAA at -48 (score 6). Genes: phnS (STM0429): 2-aminoethylphosphonate ABC transporter, periplasmic binding component (TC 3.A.1.9.1); phnT (STM0428): 2-aminoethylphosphonate ABC transporter, ATP-binding protein (TC 3.A.1.9.1); phnU (STM0427): 2-aminoethylphosphonate ABC transporter, permease protein I (TC 3.A.1.9.1); phnV (STM0426): 2-aminoethylphosphonate ABC transporter, permease protein II (TC 3.A.1.9.1).
- phnR. Site: CCTTTGGTCTATACCAGATT at -131 (score 5.3). Genes: phnR (STM0430): 2-aminoethylphosphonate utilization regulator, GntR family.
- phnW-phnX. Site: AATCTGGTATAGACCAAAGG at -28 (score 6.2). Genes: phnW (STM0431): 2-aminoethylphosphonate:pyruvate aminotransferase (EC 2.6.1.37); phnX (STM0432): Phosphonoacetaldehyde hydrolase (EC 3.11.1.1).

Biological process: Phosphonate utilization; 2-aminoethylphosphonate utilization
Effector: 2-aminoethylphosphonate
Regulator family: GntR/Others
Regulator locus tag: STM0430
Regulog: PhnR - Enterobacteriales
